a disintegrin and metalloproteinase with thrombospondin motifs 17
KEGG ortholog K08631
Symbol: ADAMTS17
EC: 3.4.24.-

Diseases:
* Weill-Marchesani syndrome (H00673)

Functional classification:
* KEGG Orthology (KO) > Brite Hierarchies > Protein families: metabolism > Peptidases and inhibitors
* Peptidases and inhibitors > Metallo peptidases > Family M12: astacin/adamalysin family

Genes in model organisms:
* Homo sapiens (human): ADAMTS17
* Mus musculus (house mouse): Adamts17
* Rattus norvegicus (rat): Adamts17
* Danio rerio (zebrafish): adamts17

References:
* Jones GC and Riley GP. ADAMTS proteinases: a multi-domain, multi-functional family with roles in extracellular matrix turnover and arthritis. Arthritis Res Ther 7:160-9 (2005) doi:10.1186/ar1783
* Cal S et al. Cloning, expression analysis, and structural characterization of seven novel human ADAMTSs, a family of metalloproteinases with disintegrin and thrombospondin-1 domains. Gene 283:49-62 (2002) doi:10.1016/s0378-1119(01)00861-7
